Vehicle Emissions (part 14 of 15)
Homo sapiens, Comparative Toxicogenomics Database, MeSH D001335

- [[Vehicle Emissions results in increased abundance of Air Pollutants] which affects cellular metabolic process] which affects the abundance of fumaric acid, in Lung (PMID 37141245)
- [[Vehicle Emissions results in increased abundance of Air Pollutants] which affects cellular metabolic process] which affects the abundance of gamma-Linolenic Acid, in Lung (PMID 37141245)
- [[Vehicle Emissions results in increased abundance of Air Pollutants] which affects cellular metabolic process] which affects the abundance of Glucose, in Lung (PMID 37141245)
- [[Vehicle Emissions results in increased abundance of Air Pollutants] which affects cellular metabolic process] which affects the abundance of Glutathione, in Lung (PMID 37141245)
- [[Vehicle Emissions results in increased abundance of Air Pollutants] which affects cellular metabolic process] which affects the abundance of Hypoxanthine, in Lung (PMID 37141245)
- [[Vehicle Emissions results in increased abundance of Air Pollutants] which affects cellular metabolic process] which affects the abundance of Lactic Acid, in Lung (PMID 37141245)
- [[Vehicle Emissions results in increased abundance of Air Pollutants] which affects cellular metabolic process] which affects the abundance of Leukotriene B4, in Lung (PMID 37141245)
- [[Vehicle Emissions results in increased abundance of Air Pollutants] which affects cellular metabolic process] which affects the abundance of Linoleic Acid, in Lung (PMID 37141245)
- [[Vehicle Emissions results in increased abundance of Air Pollutants] which affects cellular metabolic process] which affects the abundance of Lysine, in Lung (PMID 37141245)
- [[Vehicle Emissions results in increased abundance of Air Pollutants] which affects cellular metabolic process] which affects the abundance of Methionine, in Lung (PMID 37141245)
- [[Vehicle Emissions results in increased abundance of Air Pollutants] which affects cellular metabolic process] which affects the abundance of Phenylalanine, in Lung (PMID 37141245)
- [[Vehicle Emissions results in increased abundance of Air Pollutants] which affects cellular metabolic process] which affects the abundance of Pyrrolidonecarboxylic Acid, in Lung (PMID 37141245)
- [[Vehicle Emissions results in increased abundance of Air Pollutants] which affects cellular metabolic process] which affects the abundance of Pyruvic Acid, in Lung (PMID 37141245)
- [[Vehicle Emissions results in increased abundance of Air Pollutants] which affects cellular metabolic process] which affects the abundance of Serine, in Lung (PMID 37141245)
- [[Vehicle Emissions results in increased abundance of Air Pollutants] which affects cellular metabolic process] which affects the abundance of Succinic Acid, in Lung (PMID 37141245)
- [[Vehicle Emissions results in increased abundance of Air Pollutants] which affects cellular metabolic process] which affects the abundance of Uric Acid, in Lung (PMID 37141245)
- [Vehicle Emissions results in increased abundance of Particulate Matter] which results in decreased cellular metabolic process, in Lung, Cell Line, Tumor (PMID 31301536)
- [Vehicle Emissions results in increased abundance of Particulate Matter] which results in decreased cellular metabolic process, in Neurons, Cell Line, Tumor (PMID 31099309)
- [Vehicle Emissions results in increased abundance of Particulate Matter] which results in decreased cellular metabolic process, in A549 Cells (PMID 37832483)
- [Vehicle Emissions results in increased abundance of Particulate Matter] which results in decreased cellular metabolic process, in Bronchi, Epithelial Cells, Cell Line, Transformed (PMID 37832483)
- [Vehicle Emissions results in increased abundance of Particulate Matter] which results in increased cellular metabolic process, in Bronchi, Epithelial Cells, Cell Line, Transformed (PMID 38156290)
- Vehicle Emissions results in decreased cellular respiration, in Bronchi, Epithelial Cells, Cell Line, Transformed (PMID 39118833)
- Vehicle Emissions analog results in increased cellular response to DNA damage stimulus, in Monocytes, Cell Line, Tumor (PMID 21842833)
- Vehicle Emissions analog results in increased cellular response to DNA damage stimulus, in Lung, Pulmonary Alveoli, Epithelial Cells, Cell Line (PMID 21842833)
- Vehicle Emissions analog results in increased cellular response to DNA damage stimulus, in Human Umbilical Vein Endothelial Cells (PMID 21842833)
- Vehicle Emissions analog results in increased cellular response to DNA damage stimulus, in Lung, Epithelial Cells, Cell Line, Tumor (PMID 16242274)
- Vehicle Emissions analog results in increased cellular response to DNA damage stimulus, in Prostate, Cell Line, Tumor (PMID 25500124)
- Vehicle Emissions results in increased cellular response to DNA damage stimulus, in Hep G2 Cells (PMID 24121055)
- Vehicle Emissions results in increased cellular response to DNA damage stimulus, in Human Umbilical Vein Endothelial Cells (PMID 21842833)
- Vehicle Emissions results in increased cellular response to DNA damage stimulus, in Lung, Pulmonary Alveoli, Epithelial Cells, Cell Line (PMID 21842833)
- Vehicle Emissions results in increased cellular response to DNA damage stimulus, in Monocytes, Cell Line, Tumor (PMID 21842833)
- Vehicle Emissions results in increased cellular response to DNA damage stimulus, in Bronchi, Epithelial Cells, Cells, Cultured (PMID 21162728)
- Vehicle Emissions results in increased cellular response to DNA damage stimulus, in Lung, Epithelial Cells, Cell Line (PMID 17683978)
- Vehicle Emissions results in increased cellular response to DNA damage stimulus, in Lung, Epithelial Cells, Cell Line, Tumor (PMID 15279835)
- Vehicle Emissions results in increased cellular response to DNA damage stimulus, in Human Umbilical Vein Endothelial Cells, Cells, Cultured (PMID 29108743)
- [[[Vehicle Emissions results in increased abundance of Air Pollutants] which results in increased abundance of Carbon Monoxide] which results in increased cellular response to oxidative stress] which results in increased abundance of 8-epi-prostaglandin F2alpha, in Lung (PMID 37141245)
- [[[Vehicle Emissions results in increased abundance of Air Pollutants] which results in increased abundance of Nitrogen Dioxide] which results in increased cellular response to oxidative stress] which results in increased abundance of 8-epi-prostaglandin F2alpha, in Lung (PMID 37141245)
- [[[Vehicle Emissions results in increased abundance of Air Pollutants] which results in increased abundance of Particulate Matter] which results in increased cellular response to oxidative stress] which results in increased abundance of 8-epi-prostaglandin F2alpha, in Lung (PMID 37141245)
- [[[Vehicle Emissions results in increased abundance of Air Pollutants] which results in increased abundance of Soot] which results in increased cellular response to oxidative stress] which results in increased abundance of 8-epi-prostaglandin F2alpha, in Lung (PMID 37141245)
- [Vehicle Emissions results in increased abundance of Particulate Matter] which results in increased cellular senescence, in Keratinocytes, Cell Line (PMID 31551408)
- [Vehicle Emissions results in increased abundance of Particulate Matter] which results in increased cellular senescence, in Foreskin, Epidermis, Keratinocytes, Cells, Cultured (PMID 31551408)
- [Vehicle Emissions results in decreased chemokine (C-C motif) ligand 4 production] which results in decreased secretion of CCL4 protein, in Serum (PMID 30090380)
- AGO1 gene SNP affects the reaction [[Vehicle Emissions results in increased abundance of Soot] which results in decreased cognition], in Brain (PMID 26724585)
- GEMIN4 gene SNP affects the reaction [[Vehicle Emissions results in increased abundance of Soot] which results in decreased cognition], in Brain (PMID 26724585)
- Vehicle Emissions results in decreased cognition, in Brain (PMID 20019914)
- XPO5 gene SNP affects the reaction [[Vehicle Emissions results in increased abundance of Soot] which results in decreased cognition], in Brain (PMID 26724585)
- [[Vehicle Emissions results in increased abundance of Particulate Matter] which co-treated with Oleic Acid] results in decreased cytochrome-c oxidase activity, in Hep G2 Cells, Mitochondria (PMID 31340670)
- [Vehicle Emissions results in increased abundance of Particulate Matter] which results in increased cytoskeletal rearrangement involved in phagocytosis, engulfment, in Human Umbilical Vein Endothelial Cells, Cells, Cultured (PMID 28013216)
- Ascorbic Acid inhibits the reaction [[Vehicle Emissions affects detection of oxidative stress] which results in increased abundance of Reactive Oxygen Species], in Lung, Epithelial Cells, Cell Line, Tumor (PMID 34601066)
- Curcumin inhibits the reaction [Vehicle Emissions promotes the reaction [Cisplatin results in increased detection of oxidative stress]], in HEK293 Cells (PMID 24113306)
- Curcumin inhibits the reaction [Vehicle Emissions results in increased detection of oxidative stress], in HEK293 Cells (PMID 24113306)
- Vehicle Emissions affects detection of oxidative stress, in Lung, Epithelial Cells, Cell Line, Tumor (PMID 34601066)
- [Vehicle Emissions affects detection of oxidative stress] which results in increased abundance of Reactive Oxygen Species, in Lung, Epithelial Cells, Cell Line, Tumor (PMID 34601066)
- Vehicle Emissions promotes the reaction [Cisplatin results in increased detection of oxidative stress], in HEK293 Cells (PMID 24113306)
- Vehicle Emissions results in increased detection of oxidative stress, in HEK293 Cells (PMID 24113306)
- Vehicle Emissions results in increased detection of oxidative stress, in Lung, Epithelial Cells, Cell Line, Tumor (PMID 15772371)
- Vehicle Emissions results in increased DNA catabolic process, endonucleolytic, in B-Lymphocytes, Cell Line (PMID 23567252)
- Vehicle Emissions results in increased DNA catabolic process, endonucleolytic, in A549 Cells (PMID 23567252)
- [Vehicle Emissions results in increased DNA catabolic process, endonucleolytic] which results in increased abundance of 8-Hydroxy-2'-Deoxyguanosine, in B-Lymphocytes, Cell Line (PMID 23567252)
- [Vehicle Emissions results in increased DNA catabolic process, endonucleolytic] which results in increased abundance of 8-Hydroxy-2'-Deoxyguanosine, in A549 Cells (PMID 23567252)
- [[Allergens results in increased susceptibility to Vehicle Emissions] which affects DNA methylation on cytosine within a CG sequence] which results in increased DNA hypermethylation, in Lung, Respiratory Mucosa (PMID 27321436)
- [[Vehicle Emissions results in increased susceptibility to Allergens] which affects DNA methylation on cytosine within a CG sequence] which results in increased DNA hypermethylation, in Lung, Respiratory Mucosa (PMID 27321436)
- [[Allergens results in increased susceptibility to Vehicle Emissions] which affects DNA methylation on cytosine within a CG sequence] which results in increased DNA hypomethylation, in Lung, Respiratory Mucosa (PMID 27321436)
- [[Vehicle Emissions results in increased susceptibility to Allergens] which affects DNA methylation on cytosine within a CG sequence] which results in increased DNA hypomethylation, in Lung, Respiratory Mucosa (PMID 27321436)
- Vehicle Emissions results in increased DNA methylation, in Human Umbilical Vein Endothelial Cells, Cells, Cultured (PMID 29108743)
- Vehicle Emissions affects DNA methylation on cytosine, in Bronchi, Epithelial Cells, Cell Line (PMID 30090644)
- [Vehicle Emissions affects DNA methylation on cytosine] which affects the abundance of 5-hydroxymethylcytosine, in Bronchi, Epithelial Cells, Cell Line (PMID 30090644)
- [Vehicle Emissions affects DNA methylation on cytosine] which affects the abundance of 5-Methylcytosine, in Bronchi, Epithelial Cells, Cell Line (PMID 30090644)
- [Vehicle Emissions affects DNA methylation on cytosine] which affects the methylation of CNTF gene, in Bronchi, Epithelial Cells, Cell Line (PMID 30090644)
- [[Vehicle Emissions affects DNA methylation on cytosine] which affects the methylation of CNTF gene] which results in increased expression of CNTF mRNA, in Bronchi, Epithelial Cells, Cell Line (PMID 30090644)
- [Vehicle Emissions affects DNA methylation on cytosine] which results in decreased methylation of CMTM1 gene, in Bronchi, Epithelial Cells, Cell Line (PMID 30090644)
- [[Vehicle Emissions affects DNA methylation on cytosine] which results in decreased methylation of CMTM1 gene] which results in increased expression of CMTM1 mRNA, in Bronchi, Epithelial Cells, Cell Line (PMID 30090644)
- [Vehicle Emissions affects DNA methylation on cytosine] which results in decreased methylation of DNAH10 gene, in Bronchi, Epithelial Cells, Cell Line (PMID 30090644)
- [Allergens results in increased susceptibility to Vehicle Emissions] which affects DNA methylation on cytosine within a CG sequence, in Lung, Respiratory Mucosa (PMID 27321436)
- Vehicle Emissions affects DNA methylation on cytosine within a CG sequence, in Leukocytes, Mononuclear (PMID 25487561)
- Vehicle Emissions affects DNA methylation on cytosine within a CG sequence, in Lung, Respiratory Mucosa (PMID 27321436)
- Vehicle Emissions affects DNA methylation on cytosine within a CG sequence, in Bronchi, Epithelial Cells (PMID 33859829)
- [Vehicle Emissions co-treated with Allergens] affects DNA methylation on cytosine within a CG sequence, in Lung, Respiratory Mucosa (PMID 27321436)
- [[Vehicle Emissions results in increased abundance of Air Pollutants] which results in increased abundance of Nitrogen Dioxide] which affects DNA methylation on cytosine within a CG sequence, in Fetal Blood (PMID 38573328)
- [Vehicle Emissions results in increased abundance of Nitrogen Dioxide] which affects DNA methylation on cytosine within a CG sequence, in Fetal Blood (PMID 27448387)
- [Vehicle Emissions results in increased susceptibility to Allergens] which affects DNA methylation on cytosine within a CG sequence, in Lung, Respiratory Mucosa (PMID 27321436)
- Vehicle Emissions results in increased DNA modification, in A549 Cells (PMID 28457874)
- [Vehicle Emissions results in increased DNA modification] which results in increased abundance of 8-Hydroxy-2'-Deoxyguanosine, in A549 Cells (PMID 28457874)
- Vehicle Emissions affects DNA repair, in Cell Line (PMID 23670201)
- [[Vehicle Emissions results in increased abundance of Particulate Matter] which results in increased positive regulation of autophagy] which results in decreased endothelial tube lumen extension involved in blood vessel lumen ensheathment, in Human Umbilical Vein Endothelial Cells, Cells, Cultured (PMID 28013216)
- Vehicle Emissions results in decreased epithelial structure maintenance, in Bronchi, Epithelial Cells, Cells, Cultured (PMID 27190060)
- [[Vehicle Emissions co-treated with IL4 protein] results in increased establishment of cell polarity] which results in increased expression of TGM2 mRNA, in Macrophages (PMID 27224998)
- [[Vehicle Emissions co-treated with Lipopolysaccharides co-treated with IFNG protein] results in increased establishment of cell polarity] which results in increased expression of TNF mRNA, in Macrophages (PMID 27224998)
- [Benzene co-treated with Benzo(a)pyrene co-treated with Arsenic co-treated with Nickel co-treated with Lead co-treated with Cadmium co-treated with Vehicle Emissions] results in increased extracellular vesicle, in Skin, Epidermis (PMID 34044057)
- [Vehicle Emissions results in increased abundance of Air Pollutants] which results in increased fatty acid catabolic process, in Serum (PMID 31238265)
- [[Vehicle Emissions results in increased abundance of Air Pollutants] which affects fatty acid metabolic process] which affects the abundance of Fatty Acids, in Plasma (PMID 38136241)
- [[Vehicle Emissions results in increased abundance of Air Pollutants] which affects fatty acid metabolic process] which results in decreased abundance of Isobutyrates, in Plasma (PMID 38136241)
- Cisplatin promotes the reaction [Vehicle Emissions results in decreased glutathione biosynthetic process], in HEK293 Cells (PMID 24113306)
- Curcumin inhibits the reaction [Cisplatin promotes the reaction [Vehicle Emissions results in decreased glutathione biosynthetic process]], in HEK293 Cells (PMID 24113306)
- Curcumin inhibits the reaction [Vehicle Emissions promotes the reaction [Cisplatin results in decreased glutathione biosynthetic process]], in HEK293 Cells (PMID 24113306)
- Curcumin inhibits the reaction [Vehicle Emissions results in decreased glutathione biosynthetic process], in HEK293 Cells (PMID 24113306)
- Vehicle Emissions promotes the reaction [Cisplatin results in decreased glutathione biosynthetic process], in HEK293 Cells (PMID 24113306)
- Vehicle Emissions results in decreased glutathione biosynthetic process, in HEK293 Cells (PMID 24113306)
- Vehicle Emissions results in decreased glutathione biosynthetic process (PMID 27670152)
- Vehicle Emissions affects glutathione metabolic process, in Brain, Microvessels, Endothelial Cells, Cells, Cultured (PMID 23542817)
- Vehicle Emissions affects glutathione metabolic process, in Blood (PMID 32810504)
- [Vehicle Emissions affects glutathione metabolic process] which affects the abundance of Glutathione, in Blood (PMID 32810504)
- [[Vehicle Emissions results in increased abundance of Air Pollutants] which affects glutathione metabolic process] which results in increased abundance of Glutathione Disulfide, in Urine (PMID 38136241)
- Curcumin inhibits the reaction [Vehicle Emissions promotes the reaction [Cisplatin results in decreased glutathione peroxidase activity]], in HEK293 Cells (PMID 24113306)
- Curcumin inhibits the reaction [Vehicle Emissions results in decreased glutathione peroxidase activity], in HEK293 Cells (PMID 24113306)
- Vehicle Emissions promotes the reaction [Cisplatin results in decreased glutathione peroxidase activity], in HEK293 Cells (PMID 24113306)
- Vehicle Emissions results in decreased glutathione peroxidase activity, in HEK293 Cells (PMID 24113306)
- [Vehicle Emissions results in increased abundance of Particulate Matter] which affects glycerophospholipid metabolic process, in A549 Cells (PMID 37832483)
- [[Vehicle Emissions results in increased abundance of Particulate Matter] which affects glycerophospholipid metabolic process] which results in increased abundance of Cardiolipins, in A549 Cells (PMID 37832483)
- [[Vehicle Emissions results in increased abundance of Particulate Matter] which affects glycerophospholipid metabolic process] which results in increased abundance of Phosphatidylcholines, in A549 Cells (PMID 37832483)
- [[Vehicle Emissions results in increased abundance of Particulate Matter] which affects glycerophospholipid metabolic process] which results in increased abundance of phosphatidylethanolamine, in A549 Cells (PMID 37832483)
- Vehicle Emissions affects glycolytic process, in Bronchi, Epithelial Cells, Cell Line, Transformed (PMID 39118833)
- [Vehicle Emissions results in increased abundance of Particulate Matter] which results in decreased H3K27me3 modified histone binding, in Foreskin, Epidermis, Keratinocytes, Cells, Cultured (PMID 31551408)
- [Vehicle Emissions results in increased abundance of Particulate Matter] which results in decreased H3K27me3 modified histone binding, in Keratinocytes, Cell Line (PMID 31551408)
- [[Vehicle Emissions results in increased abundance of Particulate Matter] which results in decreased H3K27me3 modified histone binding] which affects the expression of EZH2 mRNA, in Foreskin, Epidermis, Keratinocytes, Cells, Cultured (PMID 31551408)
- [[Vehicle Emissions results in increased abundance of Particulate Matter] which results in decreased H3K27me3 modified histone binding] which affects the expression of EZH2 mRNA, in Keratinocytes, Cell Line (PMID 31551408)
- [[Vehicle Emissions results in increased abundance of Particulate Matter] which results in decreased H3K27me3 modified histone binding] which affects the expression of KDM2A mRNA, in Foreskin, Epidermis, Keratinocytes, Cells, Cultured (PMID 31551408)
- [[Vehicle Emissions results in increased abundance of Particulate Matter] which results in decreased H3K27me3 modified histone binding] which affects the expression of KDM2A mRNA, in Keratinocytes, Cell Line (PMID 31551408)
- Vehicle Emissions results in increased import into cell, in Dendritic Cells (PMID 17630318)
- Vehicle Emissions affects inflammatory response, in Respiratory System (PMID 21708511)
- [[[Vehicle Emissions results in increased abundance of Particulate Matter] which results in decreased T cell cytokine production] which results in decreased interleukin-10 production] which results in decreased secretion of IL10 protein, in Tears (PMID 26588473)
- [Vehicle Emissions results in decreased interleukin-1 beta production] which results in decreased secretion of IL1B protein, in Serum (PMID 30090380)
- [[[Vehicle Emissions results in increased abundance of Particulate Matter] which results in decreased T cell cytokine production] which results in decreased interleukin-5 production] which results in decreased secretion of IL5 protein, in Tears (PMID 26588473)
- [[IL6 gene SNP affects the susceptibility to [[Air Pollutants results in increased abundance of Vehicle Emissions] which results in increased abundance of Nitrogen Dioxide]] which results in increased interleukin-6 production] which results in increased secretion of IL6 protein, in Blood (PMID 24056475)
- [Vehicle Emissions results in decreased interleukin-6 production] which results in decreased secretion of IL6 protein, in Serum (PMID 30090380)
- [Vehicle Emissions results in decreased interleukin-8 production] which results in decreased secretion of CXCL8 protein, in Serum (PMID 30090380)
- [Vehicle Emissions results in increased abundance of Particulate Matter] which results in decreased learning or memory, in Brain (PMID 26641520)
- Vehicle Emissions results in increased leukocyte migration involved in inflammatory response, in Lung (PMID 14738208)
- Acetylcysteine inhibits the reaction [[Vehicle Emissions results in increased abundance of Particulate Matter] which results in increased lipid oxidation], in A549 Cells (PMID 37832483)
- Acetylcysteine inhibits the reaction [[Vehicle Emissions results in increased abundance of Particulate Matter] which results in increased lipid oxidation], in Bronchi, Epithelial Cells, Cell Line, Transformed (PMID 37832483)
- [Vehicle Emissions results in increased abundance of Particulate Matter] which results in increased lipid oxidation, in A549 Cells (PMID 37832483)
- [Vehicle Emissions results in increased abundance of Particulate Matter] which results in increased lipid oxidation, in Bronchi, Epithelial Cells, Cell Line, Transformed (PMID 37832483)
- [Vehicle Emissions co-treated with Ozone] affects lymphocyte homeostasis, in Lymphocytes (PMID 27058360)
- Vehicle Emissions results in decreased lysosomal lumen acidification, in Monocytes, Cells, Cultured (PMID 23236439)
- Vehicle Emissions affects macrophage differentiation, in Monocytes, Cells, Cultured (PMID 23236439)
- [Vehicle Emissions affects macrophage differentiation] which affects regulation of mitochondrial membrane potential, in Monocytes, Cells, Cultured, Mitochondrial Membranes (PMID 23236439)
- [[[Vehicle Emissions results in increased abundance of Air Pollutants] which results in increased abundance of Carbon Monoxide] which results in increased membrane lipid catabolic process] which results in increased abundance of 8-epi-prostaglandin F2alpha, in Urine (PMID 34417545)
- [[[Vehicle Emissions results in increased abundance of Air Pollutants] which results in increased abundance of Carbon] which results in increased membrane lipid catabolic process] which results in increased abundance of 8-epi-prostaglandin F2alpha, in Urine (PMID 34417545)
- [[[Vehicle Emissions results in increased abundance of Air Pollutants] which results in increased abundance of Nitrogen Dioxide] which results in increased membrane lipid catabolic process] which results in increased abundance of 8-epi-prostaglandin F2alpha, in Urine (PMID 34417545)
- [[[Vehicle Emissions results in increased abundance of Air Pollutants] which results in increased abundance of Nitrogen Oxides] which results in increased membrane lipid catabolic process] which results in increased abundance of 8-epi-prostaglandin F2alpha, in Urine (PMID 34417545)
- [[[Vehicle Emissions results in increased abundance of Air Pollutants] which results in increased abundance of Particulate Matter] which results in increased membrane lipid catabolic process] which results in increased abundance of 8-epi-prostaglandin F2alpha, in Urine (PMID 34417545)
- [[[Vehicle Emissions results in increased abundance of Air Pollutants] which results in increased abundance of Polycyclic Aromatic Hydrocarbons] which results in increased membrane lipid catabolic process] which results in increased abundance of 8-epi-prostaglandin F2alpha, in Urine (PMID 34417545)
- [Vehicle Emissions results in increased abundance of Ozone] which results in increased membrane lipid catabolic process, in Bronchi, Epithelial Cells, Cell Line (PMID 21043989)
- [Vehicle Emissions results in increased abundance of Particulate Matter] which results in decreased memory, in Brain (PMID 26641520)
- [[Vehicle Emissions results in increased abundance of Air Pollutants] which affects metabolic process] which results in decreased abundance of ALB protein, in Plasma (PMID 38136241)
- [[Vehicle Emissions results in increased abundance of Air Pollutants] which affects metabolic process] which results in decreased abundance of Malondialdehyde, in Urine (PMID 38136241)
- [[Vehicle Emissions results in increased abundance of Air Pollutants] which affects metabolic process] which results in decreased abundance of trimethylamine, in Plasma (PMID 38136241)
- [Vehicle Emissions results in increased abundance of Particulate Matter] which affects methylated histone binding, in Foreskin, Epidermis, Keratinocytes, Cells, Cultured (PMID 31551408)
- [Vehicle Emissions results in increased abundance of Particulate Matter] which affects methylated histone binding, in Keratinocytes, Cell Line (PMID 31551408)
- [[Vehicle Emissions results in increased abundance of Particulate Matter] which affects methylated histone binding] which affects the expression of EZH2 mRNA, in Foreskin, Epidermis, Keratinocytes, Cells, Cultured (PMID 31551408)
- [[Vehicle Emissions results in increased abundance of Particulate Matter] which affects methylated histone binding] which affects the expression of EZH2 mRNA, in Keratinocytes, Cell Line (PMID 31551408)
- [[Vehicle Emissions results in increased abundance of Particulate Matter] which affects methylated histone binding] which affects the expression of KDM2A mRNA, in Foreskin, Epidermis, Keratinocytes, Cells, Cultured (PMID 31551408)
- [[Vehicle Emissions results in increased abundance of Particulate Matter] which affects methylated histone binding] which affects the expression of KDM2A mRNA, in Keratinocytes, Cell Line (PMID 31551408)
- Vehicle Emissions results in increased methylation, in Nose, Mucous Membrane (PMID 26684294)
- [Vehicle Emissions results in increased abundance of 1-hydroxypyrene] which affects micronucleus organization, in Blood, Lymphocytes (PMID 25370840)
- [Vehicle Emissions results in increased abundance of 2-hydroxyfluorene] which affects micronucleus organization, in Blood, Lymphocytes (PMID 25370840)
- [Vehicle Emissions results in increased abundance of 2-naphthol] which affects micronucleus organization, in Blood, Lymphocytes (PMID 25370840)
- [Vehicle Emissions results in increased abundance of 9-phenanthrol] which affects micronucleus organization, in Blood, Lymphocytes (PMID 25370840)
- [[Vehicle Emissions results in increased abundance of Air Pollutants] which results in increased abundance of Carbon Dioxide] which affects miRNA transcription, in Blood Cells (PMID 29980036)
- [[Vehicle Emissions results in increased abundance of Air Pollutants] which results in increased abundance of Particulate Matter] which affects miRNA transcription, in Blood Cells (PMID 29980036)
- Vehicle Emissions affects mitochondrion organization, in Bronchi, Epithelial Cells, Cell Line, Transformed, Mitochondria (PMID 39118833)
- [Vehicle Emissions co-treated with Ozone] affects monocyte homeostasis, in Monocytes (PMID 27058360)
- [[Vehicle Emissions results in increased abundance of Particulate Matter] which co-treated with Oleic Acid] results in decreased NADH dehydrogenase (ubiquinone) activity, in Hep G2 Cells, Mitochondria (PMID 31340670)
- [Poly I-C co-treated with Vehicle Emissions] results in decreased natural killer cell mediated cytotoxicity, in Killer Cells, Natural (PMID 23618096)
- Vehicle Emissions results in decreased natural killer cell mediated cytotoxicity, in Killer Cells, Natural (PMID 23618096)
- Biological Products inhibits the reaction [Vehicle Emissions affects negative regulation of apoptotic process], in Lung, Epithelial Cells, Cell Line, Tumor (PMID 23454527)
- Vehicle Emissions affects negative regulation of apoptotic process, in Lung, Epithelial Cells, Cell Line, Tumor (PMID 23454527)
- [Vehicle Emissions results in increased abundance of Particulate Matter] which results in increased negative regulation of arachidonic acid secretion, in Bronchi, Epithelial Cells, Cell Line (PMID 30010986)
